Chronic and Cycling Hypoxia: Drivers of Cancer Chronic Inflammation through HIF-1 and NFKB Activation: A Review of the Molecular Mechanisms
Chronic and Cycling Hypoxia: Drivers of Cancer Chronic Inflammation through HIF-1 and NF-κB Activation: A Review of the Molecular Mechanisms. Jan Korbecki, et al. Int J Mol Sci. 2021 Oct;22(19):10701. PMC8509318, F2

The importance of MAPK cascades for the HIF-1 activation pathway. During chronic hypoxia, MAPK cascades, in particular ERK MAPK and p38 MAPK, are activated by ROS and increased calcium ions. These kinases cause phosphorylation of HIF-1α and consequently increase the stability and transcriptional activity of HIF-1. p38 MAPK can also cause the activation of SIAH2, which results in the ubiquitination and degradation of PHD3. Important in this model of HIF-1 activation are also phosphatases, in particular DUSP1 and DUSP2—enzymes that catalyze a reaction reverse to ERK MAPK and p38 MAPK. In chronic hypoxia, there is a decrease in DUSP2 expression but an increase in DUSP1, which is a mechanism for regulating HIF-1 activation.

Candidate Homo sapiens genes, from OCR of the figure and alias matching: SIAH2, DUSP2, DUSP1
